Regulon: CAD1 regulon
Species: Saccharomyces cerevisiae S288c
Database: YEASTRACT+
Systematic name: YDR423C
Product: Cad1p
Targets: 689 genes: 315 with DNA binding evidence, 409 with expression evidence, 35 with both
Sign: positive means that the factor raises the gene's expression

Chip-on-chip (direct evidence; Harbison 2004, PMID 15343339). Strain S288c. Condition: SC medium; mid-log phase. Genes bound (26):
ADY3, YCF1, RGP1, HSP31, GLY1, YEL045C, IES6, CUP1-1, CUP1-2, GSH1, LSB6, RSM22, SRP102, APE1, OSI1, NFU1, PTM1, DRE2, GTT2, YLR108C, AHP1, ATR1, CCS1, DCS2, TAH18,
HIR1

Chip-on-chip (direct evidence; Harbison 2004, PMID 15343339). Strain S288c. Condition: YPD medium; mid-log phase. Genes bound (14):
MRX16, PHO81, YHB1, ARN1, EFM1, SOD2, MSR1, VPS55, CYT2, SRX1, MRS4, YLL065W, YLR456W, MCH4

Chip-on-chip (direct evidence; Harbison 2004, PMID 15343339). Strain S288c. Genes bound (2):
SDO1, AFG2

Chip-on-chip (direct evidence; Tan 2008, PMID 18287073). Strain S288c. Condition: SC medium + MMS (methylmethanesulfonate). Genes bound (31):
COS111, TIM11, HPT1, PFA5, FCY22, DSE1, ADE57, CWC23, YGR079W, AIM17, RPF1, OAC1, MAE1, GAP1, YLR126C, YLR177W, FRE1, UTP13, YLR255C, ADE13, GCV2, ADE4, ADE12, GCD10, PET494,
NOG2, SER1, THI72, RLM1, ARL3, AIM45

lacZ - wt vs mutant promoter sequence (direct evidence; Miyahara 1996, PMID 8821655). Strain S288c. Genes bound (2):
SNQ2, PDR5

Chip-on-chip (direct evidence; Lee 2002, PMID 12399584). Strain S288c. Condition: YPD medium; mid-log phase. Genes bound (70):
EXO84, SIF2, RIB7, SAF1, FRM2, PHO87, ADY3, BUG1, EHD3, MRX16, YCF1, GIR2, CBS2, DXO1, GLY1, YEL045C, IES6, EMP65, RCK1, ARI1, CDC20, PHO81, ARN1, EFM1, SOD2,
YHI9, CUP1-1, CUP1-2, NMD2, MSR1, NSG1, GSH1, LSB6, VPS55, RSM22, SRP102, APE1, YKL102C, HSL1, CYT2, SRX1, NFU1, PTM1, TTI1, MRS4, DRE2, YLL066C, GTT2, YLR108C, AHP1,
PDP3, ATR1, CCS1, IOC4, ERG8, YNL134C, MCH4, SEY1, YRM1, DCS2, CBC2, MSF1, TAH18, SWC3, STU1, ALK2, HIR1, ZTA1, MRX18, AAP1

Chip-on-chip (direct evidence; Workman 2006, PMID 16709784). Strain S288c. Genes bound (78):
FLO9, PCA1, PHO89, TMA17, NTH1, APT2, GLY1, IES6, NUG1, KRE29, ACA1, SPO73, MSM1, KEL2, MGA1, ERG11, FSH1, PAL2, RPI1, RHO3, PIG2, FLO11, MRS1, TOH1, GSH1,
LSB6, CAL4, GPI14, NMD5, RSM22, SRP102, RMA1, YKL107W, APE1, HSL1, CYT2, SRX1, GAP1, DRE2, RPF2, GTT2, HSU1, YLL054C, GAL2, REA1, YLR108C, AHP1, YPS3, YLR125W, ATR1,
PGM2, FET4, GOR1, RHO5, RPS3, AAH1, YNL115C, TCB2, IMA2, HXT11, TIR2, AUS1, YOR302W, CPA1, SPS4, SFG1, OYE3, SET6, CMR3, TAH18, GDB1, GDH3, PRX1, YBL029C-A, YBL029W,
FLR1, HSP26, VPS53

Chip-on-chip (direct evidence; Tan 2008, PMID 18287073). Strain S288c. Condition: SC medium + CDDP (cis-diamminedichloroplatinum ). Genes bound (45):
YBR116C, TKL2, VVS1, HBT1, GPM2, CPP3, ATO3, HSP31, YER158C, AGX1, HSP12, ARO5, NQM1, YGR201C, SOL4, GND2, ARG4, ASG7, NCA3, YJR096W, MTD1, SHM2, TFS1, SYM1, MSC1,
ARG7, YMR090W, SNZ1, ADE17, ALD3, SIP18, YMR196W, GAD1, YMR315W, EGO4, DDR2, ADE2, RDL1, UIP4, GCV3, YAL037W, ADE1, BNA4, HSP26, ARG3

ChIP-exo (direct evidence; Rossi 2021, PMID 33692541). Strain BY4741. Condition: YPD medium, 25.C. Genes bound (136):
TEF2, FZO1, FRM2, NFS1, DCC1, PGK1, RPN4, GAL3, SNQ2, TPI1, MRX16, YCF1, COX20, HEM1, SWM1, HSP31, GLY1, IES6, ANP1, UTR5, HYP2, RPS8B, STE2, GAT1, QCR6,
PHO4, RPS2, RPL28, PMA1, TDH3, RPL8A, ERG11, SOD2, YHI9, SLT2, YHK8, ENO2, FMO1, OYE2, AIM46, CSS1, RPS14B, HSP150, PAM16, GSH1, LSB6, TDH2, SOD1, IBA57, RPS4A,
YJR146W, HMS2, GPM1, APE1, YKL102C, CYT2, SRX1, TEF4, FBA1, NFU1, TTI1, YSR3, DRE2, GTT2, FRE6, TPO1, ISA1, SSA2, RPL15A, PDC1, BUD20, RPL10, YLR108C, AHP1, CCW12,
ACF2, YEF3, RPP0, ILV5, YML131W, PHO84, NAB6, ATR1, RPM2, BUD22, CCS1, SUB1, ERG8, ADH6, YNL134C, RCF2, AIF1, COS10, HPF1, RPL18A, MCH4, PKH2, ADH1, YOL057W, GAL11,
GSH2, RPL3, ADE2, ATG40, PDR5, YRM1, DCS2, ISU2, YOR302W, CPA1, ISU1, RPS9A, ALD6, MSF1, TAH18, YPR064W, ROX1, TEF1, CDC19, SSA1, EFB1, RIB1, HEK2, YBL028C, RPL19B,
RPL4A, ZTA1, FMP23, BAP2, TAT1, UBX6, LYS20, YHR007C-A, NBL1, KSH1, YJL047C-A

lacZ - wt vs TF mutant (indirect evidence; Cohen 2002, PMID 12006656). Strain BY4740. Condition: Oxidative stress; cells grown in SD medium in the presence of 0.6 mM H2O2 for 1h. Genes negatively regulated (1):
SRX1

Microarray analysis - WT vs TF Deletion (indirect evidence; Haugen 2004, PMID 15575969). Strain BY4741. Condition: Grown in synthetic complete (SC) medium at 30°C to a density of 10^7 cells per mL. Transcription factor gene deletion. Genes negatively regulated (22):
PBP2, FUS1, IDP1, CHL4, ZPR1, ZUO1, SAC1, MIF2, SFK1, SST2, GCV2, SGS1, TAF7, RIA1, RPC19, SIS1, ARG8, MEP3, GCV3, SKT5, YBL036C, HMT1

Microarray analysis - WT vs TF Deletion (indirect evidence; Haugen 2004, PMID 15575969). Strain BY4741. Condition: Grown in synthetic complete (SC) medium at 30°C to a density of 10^7 cells per mL. Transcription factor gene deletion. Genes positively regulated (17):
PHO89, ADY2, ATG9, ADR1, YDR274C, ECM10, RCK1, GID10, SPL2, EXG1, ATG39, MSC1, PHO84, PHM7, MSS18, SUE1, GIP2

Microarray analysis - wt vs TF mutant (indirect evidence; Haugen 2004, PMID 15575969). Strain BY4741. Condition: Synthetic complete medium after 2h exposure to 100 microM AsIII (30.C). Genes negatively regulated (7):
FRM2, SPS1, BRP1, PRM1, PUL3, PFF1, KHS1

Northern blot - wt vs TF mutant (indirect evidence; Azevedo 2007, PMID 17187783). Strain S288c. Condition: 1 mM cadmium for 60 min. Genes positively regulated (1):
FRM2

Microarray analysis - wt vs TF mutant (indirect evidence; Reimand 2010, PMID 20385592). Strain S288c. Condition: YPD medium; mid-log phase. Genes positively regulated (3):
YDR034C-D, YGR161C-D, YDR210C-D

lacZ - wt vs TF overexpression (indirect evidence; Foster 2013, PMID 23223039). Strain S288c. Condition: Yeast cells were grown in medium with Synthetic low dextrose medium (SLAD).  For induction of the GAL1 promoter, yeast cells were grown in medium with3% raffinose instead of glucose. Galactose (final concentration, 2%) was added to induce the GAL1 promoter. Genes negatively regulated (9):
PRR2, MGA1, RHO3, HAP4, MSN4, RHO4, GAT2, RHO5, NCE102

Luciferase - wt vs TF mutant (indirect evidence; Rietzschel 2015, PMID 25368382). Strain S288c. Condition: Cells were grown for 12h in SD medium supplemented with 1mM FeCl2. The luciferase activities were determined and normalized to protein concentration. Cells harboring the empty vector served as a control. Luciferase activities were determined in DELTAyap5 cells harboring plasmids pCCC1-LUX (CCC1 promoter) or pYRE-LUX (hybrid promoter that consists of the two YREs of the CCC1 promoter and the LEU1 cor. Genes positively regulated (1):
CCC1

RT-PCR - wt vs TF mutant (indirect evidence; Mazzola 2015, PMID 26296316). Strain S288c. Condition: Strains were treated with 1 mM of CdCl2 for 30 min. Genes positively regulated (6):
GPX2, FRM2, TRX2, SLT2, CHS1, RLM1

lacZ - wt vs TF mutant (indirect evidence; Natkańska 2017, PMID 27984092). Strain S288c. Condition: diauxic shift. Genes negatively regulated (1):
HSP31

lacZ - wt vs TF mutant (indirect evidence; Natkańska 2017, PMID 27984092). Strain S288c. Condition: 2 h to 7% ethanol (2H). Genes negatively regulated (1):
HSP31

lacZ - wt vs TF mutant (indirect evidence; Natkańska 2017, PMID 27984092). Strain S288c. Condition: 0.5 mM methylglyoxal (2H). Genes negatively regulated (1):
HSP31

lacZ - wt vs TF mutant (indirect evidence; Natkańska 2017, PMID 27984092). Strain S288c. Condition: 10% glycerol (2H). Genes negatively regulated (1):
HSP31

lacZ - wt vs TF mutant (indirect evidence; Natkańska 2017, PMID 27984092). Strain S288c. Condition: 1.5 M sorbitol (2H). Genes negatively regulated (1):
HSP31

RT-PCR - wt vs TF mutant (indirect evidence; Wang 2017, PMID 29034432). Strain BY4742. Condition: 30mM glycolaldehyde (GA) during 2h. Genes positively regulated (1):
OSI1

RT-PCR - wt vs TF mutant (indirect evidence; Wang 2017, PMID 29034432). Strain BY4742. Condition: 30 mM furfural (FF) during 2h. Genes positively regulated (1):
OSI1

Beta-gal - wt vs TF mutant (indirect evidence; PMID 40816512). Strain BY4743. Condition: YPD medium. Genes positively regulated (1):
CMK2

Beta-gal - wt vs TF mutant (indirect evidence; PMID 40816512). Strain BY4743. Condition: YPD medium + 0.2M CaCl2 (calcium stress). Genes positively regulated (1):
CMK2

Microarray analysis - wt vs TF mutant (indirect evidence; Haugen 2004, PMID 15575969). Strain BY4741. Condition: Synthetic complete medium after 2h exposure to 100 microM AsIII (30.C). Genes positively regulated (38):
HAB1, FMP45, YDL185C-A, NDE2, GAL3, CPP3, UPC2, UTP6, MTC7, ZNF1, CGR1, YGR067C, SPG1, MNL1, UTP25, PHO90, PCK1, NRS1, CYB2, HXT2, ERG29, YMR290W-A, MDJ2, YOL046C, YOR325W,
ALD6, YPR044C, VAR1, COX2, Q0255, COX3, Q0297, BDH2, MAK16, YBL096C, FUI1, YBL029W, GAL7

Microarray analysis - WT vs TF Deletion (indirect evidence; Reimand 2010, PMID 20385592). Strain BY4741; S288C; R1158. Condition: Standard YPD conditions Dataset ewxtracted from The Longhorn Array Database (LAD). Transcription factor gene deletion. Genes negatively regulated (135):
YBR090C, UMP1, MBA1, OM14, VHC1, FYV5, CWH36, PMP1, RPS14A, YCR043C, RPL41A, RPP1B, HNT1, COX9, RPS29B, YDL023C, GPD1, TSC13, ATP16, RPS13, CCW22, PHM6, ATP5, RPB7, STE14,
YDR417C, HYP2, SNU13, PMP2, HMF1, RPL23B, RPS26B, RPS26A, YGL188C, RPL26B, SPT4, YGR064W, YGR164W, TIM13, YGR182C, QCR9, TRX2, PHO81, SAY1, LAG1, RPL14B, QCR10, RPS27B, PIH1, COX6,
SPL2, ARO9, RPC10, SPO12, YIL165C, AIM20, RPL16A, DPH1, YIL100W, RPS24B, MMF1, APQ12, TIR3, RPS14B, RPS22A, TIM17, ALB1, ANB1, CYC1, RPA12, YJR071W, MIR1, RPL43B, SOD1, MCH2,
ACP1, CWP2, RPL14A, DBP7, RPS21A, RRT7, RFU1, SRL2, LCL2, CCW12, YLR184W, EXG1, RPS25B, CCW14, COX8, DIF1, GMC2, YML084W, ATP18, SML1, SUR7, APT1, SPO20, MSS1, SOV1,
YMR082C, PKR1, RPS10B, COX7, SNO4, SPS19, YNL184C, RPL42A, TOM7, NOG2, YNR066C, RPS19A, ATP19, ODC2, YOR248W, RDL1, YOR333C, CIR2, ATP15, VMA11, CET1, NIP7, RTC6, POC4, YPL142C,
MFM1, YPL025C, ATP20, RPL43A, YPR044C, NHP6A, YAL045C, RPL23A, NET1, LOH1

Microarray analysis - WT vs TF Deletion (indirect evidence; Reimand 2010, PMID 20385592). Strain BY4741; S288C; R1158. Condition: Standard YPD conditions Dataset ewxtracted from The Longhorn Array Database (LAD). Transcription factor gene deletion. Genes positively regulated (175):
OPY1, YCL065W, PGS1, CIT2, YCR018C-A, YCR049C, ARE1, YCR050C, CDC39, BRE4, YDL211C, YDL158C, BPL1, NAT1, SNQ2, KIN1, EKI1, STB3, UME6, UPC2, YDR239C, BUD26, YDR340W, PRB1, SMB1,
SAK1, YER138W-A, YER152C, OXA1, YFL068W, AGP3, HUR1, TOS8, AFT1, LEU1, YGR122C-A, YGR130C, RTS3, APL6, IMA1, PAU12, YRF1-3, AIM17, NEM1, YCK1, YHR145C, CRP1, BAT1, YHR219W, YIL060W,
IRC9, MRX12, BAT2, TGL1, OAC1, TTI1, YKL030W, MET14, PET309, ALT1, ICT1, YLR152C, YLR177W, LCB5, YLR334C, GAS2, YLR345W, YLR349W, MAG2, CNA1, PAU4, CUE4, VRL1, FMS1, LAF1,
ILV2, HFD1, SIP5, CEP3, GYL1, DML1, ERG8, ROY1, TDA1, YMR316C-A, YMR317W, PAU19, MCK1, SEC21, YNL266W, CHS1, APP1, SFB2, MNT4, YNR065C, MCH4, WSC3, NDJ1, DUF1, GPD2,
YOL013W-A, YOR015W, WHI2, UFE1, PTC5, INP53, EFT1, YOR139C, SPP2, SEY1, PTP2, NPT1, HNT3, BUD7, SCD5, ATF1, CDC60, PRM4, GIP3, RLM1, BRO1, GCR1, SWI1, PDH1, YPR002C-A,
HAL1, HAA1, CMR3, GLN1, SEC8, THI22, YBL107W-A, YBR012C, YAR009C, YDR098C-A, YDR170W-A, YDR210C-C, YDR210W-A, YDR316W-A, YDR365W-B, YDR365W-A, YGR038C-A, YAR010C, YGR161C-C, YJR027W, YLR035C-A, YLR157C-A, YLR256W-A, YLR410W-A, YML040W,
YMR045C, YNL284C-A, YNL054W-A, YOL103W-B, YOL103W-A, YOR142W-B, YOR192C-A, YOR343W-B, YOR343W-A, YPL257W-B, YBL005W-A, YBL101W-A, YBR012W-B, YCL020W, YFL002W-B, YGR161W-A, YGR161W-B, YHR214C-B, YHR214C-C, YJR029W, YLR410W-B, YML045W-A, YMR050C, YOR192C-B, YPR158W-B
